C1b-C2b:*-*:C1d+C5a-C2c+C5a; C1d-C2c:O1a-*:C1a+C1b+C1b-C1a+C1b+C2b
KEGG reaction class RC02416 (atom-type changes at the reaction centre, the different atoms and the matched atoms)

[Substrate-product pairs]
- (S)-3-Hydroxy-3-methylglutaryl-CoA / 3-Methylglutaconyl-CoA
- Mevalonyl-CoA / Anhydromevalonyl-CoA

[Reactions]
- (S)-3-Hydroxy-3-methylglutaryl-CoA <=> 3-Methylglutaconyl-CoA + H2O (R02085)
- Mevalonyl-CoA <=> Anhydromevalonyl-CoA + H2O (R13752)

[Pathways]
- Valine, leucine and isoleucine degradation (rn00280)
- Biosynthesis of various siderophores (rn00975)
- Metabolic pathways (rn01100)
- Biosynthesis of secondary metabolites (rn01110)

[Orthologs]
- methylglutaconyl-CoA hydratase [EC:4.2.1.18] (K05607)
- methylglutaconyl-CoA hydratase [EC:4.2.1.18] (K13766)
- mevalonyl-CoA hydratase (K22150)
